mitochondrial uncoupler BAM15
Mus musculus, Comparative Toxicogenomics Database, MeSH C000707874

Interactions in context:
- mitochondrial uncoupler BAM15 inhibits the reaction [[Adenosine Triphosphate co-treated with lipopolysaccharide, E coli O55-B5] results in increased expression of IL1B mRNA] (PMID 33524445)
- 1,2-bis(2-aminophenoxy)ethane N,N,N',N'-tetraacetic acid acetoxymethyl ester inhibits the reaction [mitochondrial uncoupler BAM15 inhibits the reaction [lipopolysaccharide, E coli O55-B5 results in increased phosphorylation of NFKBIA protein]] (PMID 33524445)
- mitochondrial uncoupler BAM15 inhibits the reaction [lipopolysaccharide, E coli O55-B5 results in increased phosphorylation of NFKBIA protein] (PMID 33524445)
- mitochondrial uncoupler BAM15 inhibits the reaction [[Adenosine Triphosphate co-treated with lipopolysaccharide, E coli O55-B5] results in increased expression of NLRP3 protein] (PMID 33524445)
- mitochondrial uncoupler BAM15 affects the reaction [lipopolysaccharide, E coli O55-B5 affects the localization of RELA protein] (PMID 33524445)
- [mitochondrial uncoupler BAM15 co-treated with Adenosine Triphosphate co-treated with lipopolysaccharide, E coli O55-B5] results in decreased expression of RELA protein (PMID 33524445)
- mitochondrial uncoupler BAM15 inhibits the reaction [[Adenosine Triphosphate co-treated with lipopolysaccharide, E coli O55-B5] results in increased phosphorylation of RELA protein] (PMID 33524445)
- mitochondrial uncoupler BAM15 inhibits the reaction [[Adenosine Triphosphate co-treated with lipopolysaccharide, E coli O55-B5] results in increased expression of TNF mRNA] (PMID 33524445)

Effects on cell and tissue processes:
- mitochondrial uncoupler BAM15 promotes the reaction [lipopolysaccharide, E coli O55-B5 affects cellular calcium ion homeostasis], in RAW 264.7 Cells, Intracellular Space (PMID 33524445)
- mitochondrial uncoupler BAM15 inhibits the reaction [[lipopolysaccharide, E coli O55-B5 affects protein import into nucleus] which results in increased import of RELA protein], in RAW 264.7 Cells (PMID 33524445)
